Reaction catalysed:
- tRNA(Ser) + L-serine + ATP = L-seryl-tRNA(Ser) + AMP + diphosphate + H(+)
- tRNA(Sec) + L-serine + ATP = L-seryl-tRNA(Sec) + AMP + diphosphate + H(+)
Rhea reactions: tRNA(Ser) + L-serine + ATP = L-seryl-tRNA(Ser) + AMP + diphosphate + H(+) (RHEA:12292); tRNA(Sec) + L-serine + ATP = L-seryl-tRNA(Sec) + AMP + diphosphate + H(+) (RHEA:42580)
Cofactors recorded on its proteins: Zn(2+) (12), Mg(2+) (1)
Pathways recorded on its proteins:
- Aminoacyl-tRNA biosynthesis; selenocysteinyl-tRNA(Sec) biosynthesis; L-seryl-tRNA(Sec) from L-serine and tRNA(Sec) (813)

Swiss-Prot proteins (820 in 809 organisms):
- Acaryochloris marina (strain MBIC 11017): serS (B0BYR8)
- Acetivibrio thermocellus (strain ATCC 27405 / DSM 1237 / JCM 9322 / NBRC 103400 / NCIMB 10682 / NRRL B-4536 / VPI 7372) (Clostridium thermocellum): serS (A3DI04)
- Acholeplasma laidlawii (strain PG-8A): serS (A9NE72)
- Acidiphilium cryptum (strain JF-5): serS (A5FX43)
- Acidithiobacillus ferrooxidans (strain ATCC 23270 / DSM 14882 / CIP 104768 / NCIMB 8455) (Ferrobacillus ferrooxidans (strain ATCC 23270)): serS (B7J4C9)
- Acidithiobacillus ferrooxidans (strain ATCC 53993 / BNL-5-31) (Leptospirillum ferrooxidans (ATCC 53993)): serS (B5EMC5)
- Acidobacterium capsulatum (strain ATCC 51196 / DSM 11244 / BCRC 80197 / JCM 7670 / NBRC 15755 / NCIMB 13165 / 161): serS (C1F4G5)
- Acidothermus cellulolyticus (strain ATCC 43068 / DSM 8971 / 11B): serS (A0LWR6)
- Acidovorax ebreus (strain TPSY) (Diaphorobacter sp. (strain TPSY)): serS (B9MEG7)
- Acidovorax sp. (strain JS42): serS (A1WBD4)
- Acinetobacter baumannii (strain AB0057): serS (B7I6V5)
- Acinetobacter baumannii (strain AB307-0294): serS (B7GXI2)
- Acinetobacter baumannii (strain ACICU): serS (B2HXU5)
- Acinetobacter baylyi (strain ATCC 33305 / BD413 / ADP1): serS (Q6F8G5)
- Actinobacillus pleuropneumoniae serotype 3 (strain JL03): serS (B0BPF3)
- Actinobacillus pleuropneumoniae serotype 5b (strain L20): serS (A3N0M8)
- Actinobacillus pleuropneumoniae serotype 7 (strain AP76): serS (B3H1K7)
- Actinobacillus succinogenes (strain ATCC 55618 / DSM 22257 / CCUG 43843 / 130Z): serS (A6VNC3)
- Aeromonas hydrophila subsp. hydrophila (strain ATCC 7966 / DSM 30187 / BCRC 13018 / CCUG 14551 / JCM 1027 / KCTC 2358 / NCIMB 9240 / NCTC 8049): serS (A0KJE8)
- Aeromonas salmonicida (strain A449): serS (A4SNK6)
- Aeropyrum pernix (strain ATCC 700893 / DSM 11879 / JCM 9820 / NBRC 100138 / K1): serS (Q9YAG3)
- Afipia carboxidovorans (strain ATCC 49405 / DSM 1227 / KCTC 32145 / OM5) (Oligotropha carboxidovorans): serS (B6JFP3)
- Agrobacterium fabrum (strain C58 / ATCC 33970) (Agrobacterium tumefaciens (strain C58)): serS (Q8UEQ2)
- Akkermansia muciniphila (strain ATCC BAA-835 / DSM 22959 / JCM 33894 / BCRC 81048 / CCUG 64013 / CIP 107961 / Muc): serS (B2UPP6)
- Albidiferax ferrireducens (strain ATCC BAA-621 / DSM 15236 / T118) (Rhodoferax ferrireducens): serS (Q21TF1)
- Alcanivorax borkumensis (strain ATCC 700651 / DSM 11573 / NCIMB 13689 / SK2): serS (Q0VQ06)
- Aliarcobacter butzleri (strain RM4018) (Arcobacter butzleri): serS (A8ERP6)
- Aliivibrio fischeri (strain ATCC 700601 / ES114) (Vibrio fischeri): serS (Q5E6E3)
- Aliivibrio fischeri (strain MJ11) (Vibrio fischeri): serS (B5FCK7)
- Aliivibrio salmonicida (strain LFI1238) (Vibrio salmonicida (strain LFI1238)): serS (B6ENN5)
- Alkalilimnicola ehrlichii (strain ATCC BAA-1101 / DSM 17681 / MLHE-1): serS (Q0A7Z2)
- Alkaliphilus metalliredigens (strain QYMF): serS (A6TJ99)
- Alkaliphilus oremlandii (strain OhILAs) (Clostridium oremlandii (strain OhILAs)): serS (A8MEB3)
- Alteromonas mediterranea (strain DSM 17117 / CIP 110805 / LMG 28347 / Deep ecotype): serS (B4RZU0)
- Anaeromyxobacter dehalogenans (strain 2CP-C): serS (Q2IGB1)
- Anaeromyxobacter dehalogenans (strain ATCC BAA-258 / DSM 21875 / 2CP-1): serS (B8J8M9)
- Anaeromyxobacter sp. (strain K): serS (B4UFJ8)
- Anaplasma marginale (strain St. Maries): serS (Q5PAH7)
- Anaplasma phagocytophilum (strain HZ): serS (Q2GKS1)
- Aquifex aeolicus (strain VF5): serS (O66647)
- Arabidopsis thaliana (Mouse-ear cress): At5g27470 (Q39230), OVA7 (Q8RWT8)
- Archaeoglobus fulgidus (strain ATCC 49558 / DSM 4304 / JCM 9628 / NBRC 100126 / VC-16): serS (O28244)
- Aromatoleum aromaticum (strain DSM 19018 / LMG 30748 / EbN1) (Azoarcus sp. (strain EbN1)): serS (Q5NXU8)
- Arthrobacter sp. (strain FB24): serS (A0JR71)
- Aster yellows witches'-broom phytoplasma (strain AYWB): serS (Q2NIJ4)
- Azoarcus olearius: serS (A1K581)
- Azorhizobium caulinodans (strain ATCC 43989 / DSM 5975 / JCM 20966 / LMG 6465 / NBRC 14845 / NCIMB 13405 / ORS 571): serS (A8I4J4)
- Azotobacter vinelandii (strain DJ / ATCC BAA-1303): serS (C1DKY8)
- Bacillus anthracis: serS (Q81W25)
- Bacillus anthracis (strain A0248): serS (C3P9G2)
- Bacillus anthracis (strain CDC 684 / NRRL 3495): serS (C3LIY9)
- Bacillus cereus (strain 03BB102): serS (C1ES19)
- Bacillus cereus (strain AH187): serS (B7HPS8)
- Bacillus cereus (strain AH820): serS (B7JJC8)
- Bacillus cereus (strain ATCC 10987 / NRS 248): serS (Q73FJ3)
- Bacillus cereus (strain ATCC 14579 / DSM 31 / CCUG 7414 / JCM 2152 / NBRC 15305 / NCIMB 9373 / NCTC 2599 / NRRL B-3711): serS (Q81JC4)
- Bacillus cereus (strain B4264): serS (B7HII5)
- Bacillus cereus (strain G9842): serS (B7IS31)
- Bacillus cereus (strain Q1): serS (B9IYI0)
- Bacillus cereus (strain ZK / E33L): serS (Q63HF6)
- Bacillus cytotoxicus (strain DSM 22905 / CIP 110041 / 391-98 / NVH 391-98): serS (A7GJT0)
- Bacillus licheniformis (strain ATCC 14580 / DSM 13 / JCM 2505 / CCUG 7422 / NBRC 12200 / NCIMB 9375 / NCTC 10341 / NRRL NRS-1264 / Gibson 46): serS (Q65PL0)
- Bacillus pumilus (strain SAFR-032): serS (A8FAD7)
- Bacillus subtilis (strain 168): serS (P37464)
- Bacillus thuringiensis (strain Al Hakam): serS (A0R891)
- Bacillus thuringiensis subsp. konkukian (strain 97-27): serS (Q6HPZ8)
- Bacillus velezensis (strain DSM 23117 / BGSC 10A6 / LMG 26770 / FZB42) (Bacillus amyloliquefaciens subsp. plantarum): serS (A7Z0D5)
- Bartonella bacilliformis (strain ATCC 35685 / KC583 / Herrer 020/F12,63): serS (A1US81)
- Bartonella henselae (strain ATCC 49882 / DSM 28221 / CCUG 30454 / Houston 1) (Rochalimaea henselae): serS (Q6G419)
- Bartonella quintana (strain Toulouse) (Rochalimaea quintana): serS (Q6G036)
- Bartonella tribocorum (strain DSM 28219 / CCUG 45778 / CIP 105476 / IBS 506): serS (A9IS21)
- Baumannia cicadellinicola subsp. Homalodisca coagulata: serS (Q1LTE8)
- Bdellovibrio bacteriovorus (strain ATCC 15356 / DSM 50701 / NCIMB 9529 / HD100): serS (Q6MRK1)
- Beijerinckia indica subsp. indica (strain ATCC 9039 / DSM 1715 / NCIMB 8712): serS (B2IJG1)
- Beutenbergia cavernae (strain ATCC BAA-8 / DSM 12333 / CCUG 43141 / JCM 11478 / NBRC 16432 / NCIMB 13614 / HKI 0122): serS (C5BWI5)
- Bifidobacterium adolescentis (strain ATCC 15703 / DSM 20083 / NCTC 11814 / E194a): serS (A1A0B7)
- Bifidobacterium animalis subsp. lactis (strain AD011): serS (B8DW52)
- Bifidobacterium longum (strain DJO10A): serS (B3DQG7)
- Bifidobacterium longum (strain NCC 2705): serS (Q8G3W7)
- Bifidobacterium longum subsp. infantis (strain ATCC 15697 / DSM 20088 / JCM 1222 / NCTC 11817 / S12): serS (B7GN83)
- Blochmanniella floridana: serS (Q7VR39)
- Blochmanniella pennsylvanica (strain BPEN): serS (Q492S4)
- Bordetella avium (strain 197N): serS (Q2KWF5)
- Bordetella bronchiseptica (strain ATCC BAA-588 / NCTC 13252 / RB50) (Alcaligenes bronchisepticus): serS (Q7WCM7)
- Bordetella parapertussis (strain 12822 / ATCC BAA-587 / NCTC 13253): serS (Q7W545)
- Bordetella pertussis (strain Tohama I / ATCC BAA-589 / NCTC 13251): serS (Q7VW08)
- Bordetella petrii (strain ATCC BAA-461 / DSM 12804 / CCUG 43448 / CIP 107267 / Se-1111R): serS (A9IGG4)
- Borrelia duttonii (strain Ly): serS (B5RL50)
- Borrelia garinii subsp. bavariensis (strain ATCC BAA-2496 / DSM 23469 / PBi) (Borreliella bavariensis): serS (Q662D8)
- Borrelia recurrentis (strain A1): serS (B5RR43)
- Borreliella afzelii (strain PKo) (Borrelia afzelii): serS (Q0SNT6)
- Borreliella burgdorferi (strain ATCC 35210 / DSM 4680 / CIP 102532 / B31) (Borrelia burgdorferi): serS (O51244)
- Borreliella burgdorferi (strain ZS7) (Borrelia burgdorferi): serS (B7J1F4)
- Bos taurus (Bovine): SARS1 (Q9GMB8), SARS2 (Q9N0F3)
- Brachyspira hyodysenteriae (strain ATCC 49526 / WA1): serS (C0R1U9)
- Bradyrhizobium diazoefficiens (strain JCM 10833 / BCRC 13528 / IAM 13628 / NBRC 14792 / USDA 110): serS (Q89L00)
- Bradyrhizobium sp. (strain BTAi1 / ATCC BAA-1182): serS (A5EJV9)
- Bradyrhizobium sp. (strain ORS 278): serS (A4YV70)
- Brevibacillus brevis (strain 47 / JCM 6285 / NBRC 100599): serS (C0ZH54)
- Brucella abortus (strain 2308): serS (Q2YNM6)
- Brucella abortus (strain S19): serS (B2S5B8)
- Brucella abortus biovar 1 (strain 9-941): serS (Q57DM2)
- Brucella canis (strain ATCC 23365 / NCTC 10854 / RM-666): serS (A9MAQ8)
- Brucella melitensis biotype 1 (strain ATCC 23456 / CCUG 17765 / NCTC 10094 / 16M): serS (Q8YGS6)
- Brucella melitensis biotype 2 (strain ATCC 23457): serS (C0RIL8)
- Brucella suis (strain ATCC 23445 / NCTC 10510): serS (B0CLL0)
- Brucella suis biovar 1 (strain 1330): serS (Q8G139)
- Buchnera aphidicola subsp. Acyrthosiphon pisum (strain 5A): serS (B8D9A3)
- Buchnera aphidicola subsp. Acyrthosiphon pisum (strain APS) (Acyrthosiphon pisum symbiotic bacterium): serS (P57398)
- Buchnera aphidicola subsp. Acyrthosiphon pisum (strain Tuc7): serS (B8D7K5)
- Buchnera aphidicola subsp. Baizongia pistaciae (strain Bp): serS (P59553)
- Buchnera aphidicola subsp. Schizaphis graminum (strain Sg): serS (P81434)
- Burkholderia ambifaria (strain ATCC BAA-244 / DSM 16087 / CCUG 44356 / LMG 19182 / AMMD) (Burkholderia cepacia (strain AMMD)): serS (Q0BHH5)
- Burkholderia ambifaria (strain MC40-6): serS (B1YUL5)
- Burkholderia cenocepacia (strain ATCC BAA-245 / DSM 16553 / LMG 16656 / NCTC 13227 / J2315 / CF5610) (Burkholderia cepacia (strain J2315)): serS (B4EBR4)
- Burkholderia cenocepacia (strain HI2424): serS (A0K5F5)
- Burkholderia cepacia (Pseudomonas cepacia): serS (Q9AEN2)
- Burkholderia lata (strain ATCC 17760 / DSM 23089 / LMG 22485 / NCIMB 9086 / R18194 / 383): serS (Q39IN7)
- Burkholderia mallei (strain ATCC 23344): serS (Q62HY1)
- Burkholderia mallei (strain NCTC 10229): serS (A2S9G4)
- Burkholderia mallei (strain NCTC 10247): serS (A3MMN2)
- Burkholderia mallei (strain SAVP1): serS (A1V1N6)
- Burkholderia multivorans (strain ATCC 17616 / 249): serS (A9AES3)
- Burkholderia orbicola (strain MC0-3): serS (B1JX98)
- Burkholderia pseudomallei (strain 1106a): serS (A3NY56)
- Burkholderia pseudomallei (strain 1710b): serS (Q3JPQ8)
- Burkholderia pseudomallei (strain 668): serS (A3NCC8)
- Burkholderia pseudomallei (strain K96243): serS (Q63RS1)
- Burkholderia thailandensis (strain ATCC 700388 / DSM 13276 / CCUG 48851 / CIP 106301 / E264): serS (Q2SY90)
- Burkholderia vietnamiensis (strain G4 / LMG 22486) (Burkholderia cepacia (strain R1808)): serS (A4JCA3)
- Caenorhabditis elegans: sars-1 (Q18678)
- Caldanaerobacter subterraneus subsp. tengcongensis (strain DSM 15242 / JCM 11007 / NBRC 100824 / MB4) (Thermoanaerobacter tengcongensis): serS (Q8RDJ5)
- Caldicellulosiruptor bescii (strain ATCC BAA-1888 / DSM 6725 / KCTC 15123 / Z-1320) (Anaerocellum thermophilum): serS (B9MQM8)
- Caldicellulosiruptor saccharolyticus (strain ATCC 43494 / DSM 8903 / Tp8T 6331): serS (A4XJH1)
- Campylobacter concisus (strain 13826): serS (A7ZBR7)
- Campylobacter curvus (strain 525.92): serS (A7GWY9)
- Campylobacter fetus subsp. fetus (strain 82-40): serS (A0RQK5)
- Campylobacter hominis (strain ATCC BAA-381 / DSM 21671 / CCUG 45161 / LMG 19568 / NCTC 13146 / CH001A): serS (A7HZX6)
- Campylobacter jejuni (strain RM1221): serS (Q5HW78)
- Campylobacter jejuni subsp. doylei (strain ATCC BAA-1458 / RM4099 / 269.97): serS (A7H4Y8)
- Campylobacter jejuni subsp. jejuni serotype O:2 (strain ATCC 700819 / NCTC 11168): serS (Q9PIB3)
- Campylobacter jejuni subsp. jejuni serotype O:23/36 (strain 81-176): serS (A1VYA9)
- Campylobacter jejuni subsp. jejuni serotype O:6 (strain 81116 / NCTC 11828): serS (A8FKH6)
- Campylobacter lari (strain RM2100 / D67 / ATCC BAA-1060): serS (B9KFN2)
- Candida albicans (strain SC5314 / ATCC MYA-2876) (Yeast): SES1 (Q9HGT6)
- Carboxydothermus hydrogenoformans (strain ATCC BAA-161 / DSM 6008 / Z-2901): serS (Q3A8Q5)
- Caulobacter sp. (strain K31): serS (B0T1Q3)
- Caulobacter vibrioides (strain ATCC 19089 / CIP 103742 / CB 15) (Caulobacter crescentus): serS (Q9A6T4)
- Caulobacter vibrioides (strain NA1000 / CB15N) (Caulobacter crescentus): serS (B8GX53)
- Cellvibrio japonicus (strain Ueda107) (Pseudomonas fluorescens subsp. cellulosa): serS (B3PL38)
- Cenarchaeum symbiosum (strain A): serS (A0RTS8)
- Chelativorans sp. (strain BNC1): serS (Q11HC8)
- Chlamydia abortus (strain DSM 27085 / S26/3) (Chlamydophila abortus): serS (Q5L4Z0)
- Chlamydia caviae (strain ATCC VR-813 / DSM 19441 / 03DC25 / GPIC) (Chlamydophila caviae): serS (Q821P2)
- Chlamydia felis (strain Fe/C-56) (Chlamydophila felis): serS (Q255Z9)
- Chlamydia muridarum (strain MoPn / Nigg): serS (Q9PLJ7)
- Chlamydia pneumoniae (Chlamydophila pneumoniae): serS (Q9Z736)
- Chlamydia trachomatis serovar A (strain ATCC VR-571B / DSM 19440 / HAR-13): serS (Q3KKW5)
- Chlamydia trachomatis serovar D (strain ATCC VR-885 / DSM 19411 / UW-3/Cx): serS (O84734)
- Chlamydia trachomatis serovar L2 (strain ATCC VR-902B / DSM 19102 / 434/Bu): serS (B0B8V5)
- Chlamydia trachomatis serovar L2b (strain UCH-1/proctitis): serS (B0BAI4)
- Chlorobaculum parvum (strain DSM 263 / NCIMB 8327) (Chlorobium vibrioforme subsp. thiosulfatophilum): serS (B3QM90)
- Chlorobaculum tepidum (strain ATCC 49652 / DSM 12025 / NBRC 103806 / TLS) (Chlorobium tepidum): serS (Q8KES6)
- Chlorobium chlorochromatii (strain CaD3): serS (Q3ASQ9)
- Chlorobium limicola (strain DSM 245 / NBRC 103803 / 6330): serS (B3EF00)
- Chlorobium luteolum (strain DSM 273 / BCRC 81028 / 2530) (Pelodictyon luteolum): serS (Q3B5A4)
- Chlorobium phaeobacteroides (strain BS1): serS (B3ENZ9)
- Chlorobium phaeobacteroides (strain DSM 266 / SMG 266 / 2430): serS (A1BHA5)
- Chlorobium phaeovibrioides (strain DSM 265 / 1930) (Prosthecochloris vibrioformis (strain DSM 265)): serS (A4SFD5)
- Chloroflexus aggregans (strain MD-66 / DSM 9485): serS (B8G8S1)
- Chloroflexus aurantiacus (strain ATCC 29364 / DSM 637 / Y-400-fl): serS (B9LIV1)
- Chloroflexus aurantiacus (strain ATCC 29366 / DSM 635 / J-10-fl): serS (A9WE34)
- Chloroherpeton thalassium (strain ATCC 35110 / GB-78): serS (B3QV79)
- Chromobacterium violaceum (strain ATCC 12472 / DSM 30191 / JCM 1249 / CCUG 213 / NBRC 12614 / NCIMB 9131 / NCTC 9757 / MK): serS (Q7NY99)
- Chromohalobacter israelensis (strain ATCC BAA-138 / DSM 3043 / CIP 106854 / NCIMB 13768 / 1H11) (Chromohalobacter salexigens): serS (Q1QV43)
- Citrifermentans bemidjiense (strain ATCC BAA-1014 / DSM 16622 / JCM 12645 / Bem) (Geobacter bemidjiensis): serS (B5E8F6)
- Citrobacter koseri (strain ATCC BAA-895 / CDC 4225-83 / SGSC4696): serS (A8AII9)
- Clavibacter michiganensis subsp. michiganensis (strain NCPPB 382): serS (A5CNA2)
- Clavibacter sepedonicus (Clavibacter michiganensis subsp. sepedonicus): serS (B0RCF1)
- Clostridium acetobutylicum (strain ATCC 824 / DSM 792 / JCM 1419 / IAM 19013 / LMG 5710 / NBRC 13948 / NRRL B-527 / VKM B-1787 / 2291 / W): serS1 (Q97N17), serS2 (Q97N21)
- Clostridium botulinum (strain 657 / Type Ba4): serS (C3KXS1)
- Clostridium botulinum (strain ATCC 19397 / Type A): serS (A7FQ53)
- Clostridium botulinum (strain Alaska E43 / Type E3): serS (B2UX54)
- Clostridium botulinum (strain Eklund 17B / Type B): serS (B2THC5)
- Clostridium botulinum (strain Hall / ATCC 3502 / NCTC 13319 / Type A): serS (A5HXR1)
- Clostridium botulinum (strain Kyoto / Type A2): serS (C1FPI7)
- Clostridium botulinum (strain Langeland / NCTC 10281 / Type F): serS (A7G9C5)
- Clostridium botulinum (strain Loch Maree / Type A3): serS (B1L1M0)
- Clostridium botulinum (strain Okra / Type B1): serS (B1IDV4)
- Clostridium kluyveri (strain ATCC 8527 / DSM 555 / NBRC 12016 / NCIMB 10680 / K1): serS (A5N469)
- Clostridium kluyveri (strain NBRC 12016): serS (B9DXT9)
- Clostridium novyi (strain NT): serS (A0Q3T2)
- Clostridium perfringens (strain 13 / Type A): serS (Q8XPE9)
- Clostridium perfringens (strain ATCC 13124 / DSM 756 / JCM 1290 / NCIMB 6125 / NCTC 8237 / Type A): serS (Q0TV53)
- Clostridium perfringens (strain SM101 / Type A): serS (Q0SWW9)
- Clostridium tetani (strain Massachusetts / E88): serS (Q899T6)
- Colwellia psychrerythraea (strain 34H / ATCC BAA-681) (Vibrio psychroerythus): serS (Q480Q2)
- Coprothermobacter proteolyticus (strain ATCC 35245 / DSM 5265 / OCM 4 / BT): serS (B5Y8D8)
- Corynebacterium diphtheriae (strain ATCC 700971 / NCTC 13129 / Biotype gravis): serS (Q6NEN2)
- Corynebacterium efficiens (strain DSM 44549 / YS-314 / AJ 12310 / JCM 11189 / NBRC 100395): serS (Q8FLY5)
- Corynebacterium glutamicum (strain ATCC 13032 / DSM 20300 / JCM 1318 / BCRC 11384 / CCUG 27702 / LMG 3730 / NBRC 12168 / NCIMB 10025 / NRRL B-2784 / 534): serS (Q8NLP6)
- Corynebacterium kroppenstedtii (strain DSM 44385 / JCM 11950 / CIP 105744 / CCUG 35717): serS (C4LGQ1)
- Coxiella burnetii (strain CbuG_Q212) (Coxiella burnetii (strain Q212)): serS (B6IZT4)
- Coxiella burnetii (strain CbuK_Q154) (Coxiella burnetii (strain Q154)): serS (B6J7K7)
- Coxiella burnetii (strain Dugway 5J108-111): serS (A9KFP4)
- Coxiella burnetii (strain RSA 331 / Henzerling II): serS (A9NDR1)
- Coxiella burnetii (strain RSA 493 / Nine Mile phase I): serS (P39919)
- Cricetulus griseus (Chinese hamster) (Cricetulus barabensis griseus): SARS1 (P26636)
- Cronobacter sakazakii (strain ATCC BAA-894) (Enterobacter sakazakii): serS (A7MER7)
- Cupriavidus metallidurans (strain ATCC 43123 / DSM 2839 / NBRC 102507 / CH34) (Ralstonia metallidurans): serS (Q1LQJ5)
- Cupriavidus necator (strain ATCC 17699 / DSM 428 / KCTC 22496 / NCIMB 10442 / H16 / Stanier 337) (Ralstonia eutropha): serS (Q0KDK9)
- Cupriavidus taiwanensis (strain DSM 17343 / BCRC 17206 / CCUG 44338 / CIP 107171 / LMG 19424 / R1) (Ralstonia taiwanensis (strain LMG 19424)): serS (B3R376)
- Cutibacterium acnes (strain DSM 16379 / KPA171202) (Propionibacterium acnes): serS (Q6A5P0)
- Cyanothece sp. (strain PCC 7425 / ATCC 29141): serS (B8HL86)
- Danio rerio (Zebrafish) (Brachydanio rerio): sars1 (Q6DRC0)
- Dechloromonas aromatica (strain RCB): serS (Q47GH9)
- Dehalococcoides mccartyi (strain ATCC BAA-2100 / JCM 16839 / KCTC 5957 / BAV1): serS (A5FRN4)
- Dehalococcoides mccartyi (strain ATCC BAA-2266 / KCTC 15142 / 195) (Dehalococcoides ethenogenes (strain 195)): serS (Q3Z8Y0)
- Dehalococcoides mccartyi (strain CBDB1): serS (Q3ZWY0)
- Deinococcus geothermalis (strain DSM 11300 / CIP 105573 / AG-3a): serS (Q1IZU9)
- Deinococcus radiodurans (strain ATCC 13939 / DSM 20539 / JCM 16871 / CCUG 27074 / LMG 4051 / NBRC 15346 / NCIMB 9279 / VKM B-1422 / R1): serS (Q9RUV5)
- Delftia acidovorans (strain DSM 14801 / SPH-1): serS (A9BYK5)
- Desulfatibacillum aliphaticivorans: serS (B8FNA6)
- Desulfitobacterium hafniense (strain DSM 10664 / DCB-2): serS (B8FXX3)
- Desulfitobacterium hafniense (strain Y51): serS (Q252J5)
- Desulforamulus reducens (strain ATCC BAA-1160 / DSM 100696 / MI-1) (Desulfotomaculum reducens): serS (A4J0G4)
- Desulforapulum autotrophicum (strain ATCC 43914 / DSM 3382 / VKM B-1955 / HRM2) (Desulfobacterium autotrophicum): serS (C0QLD3)
- Desulforudis audaxviator (strain MP104C): serS (B1I161)
- Desulfosudis oleivorans (strain DSM 6200 / JCM 39069 / Hxd3) (Desulfococcus oleovorans): serS (A8ZXS1)
- Desulfotalea psychrophila (strain LSv54 / DSM 12343): serS (Q6AMD2)
- Desulfovibrio desulfuricans (strain ATCC 27774 / DSM 6949 / MB): serS (B8J4S2)
- Desulfurococcus amylolyticus (strain DSM 18924 / JCM 16383 / VKM B-2413 / 1221n) (Desulfurococcus kamchatkensis): serS (B8D3V1)
- Dichelobacter nodosus (strain VCS1703A): serS (A5EXS3)
- Dictyoglomus thermophilum (strain ATCC 35947 / DSM 3960 / H-6-12): serS (B5YEY8)
- Dictyoglomus turgidum (strain DSM 6724 / Z-1310): serS (B8E0R9)
- Dictyostelium discoideum (Social amoeba): serS (Q7KWQ2)
- Ectopseudomonas mendocina (strain ymp) (Pseudomonas mendocina): serS (A4XUX4)
- Edwardsiella ictaluri (strain 93-146): serS (C5BE90)
- Ehrlichia canis (strain Jake): serS (Q3YS14)
- Ehrlichia ruminantium (strain Gardel): serS (Q5FGY8)
- Ehrlichia ruminantium (strain Welgevonden): serS (Q5HB76)
- Elusimicrobium minutum (strain Pei191): serS (B2KEV5)
- Encephalitozoon cuniculi (strain GB-M1) (Microsporidian parasite): ECU04_0750 (Q8SS48)
- Endomicrobium trichonymphae: serS (B1GZ25)
- Enterobacter sp. (strain 638): serS (A4W8R7)
- Enterococcus faecalis (strain ATCC 700802 / V583): serS1 (Q839Q8), serS2 (Q82YY9)
- Erwinia tasmaniensis (strain DSM 17950 / CFBP 7177 / CIP 109463 / NCPPB 4357 / Et1/99): serS (B2VC55)
- Erythrobacter litoralis (strain HTCC2594): serS (Q2NDM7)
- Escherichia coli (strain 55989 / EAEC): serS (B7LD85)
- Escherichia coli (strain ATCC 8739 / DSM 1576 / NBRC 3972 / NCIMB 8545 / WDCM 00012 / Crooks): serS (B1IWN0)
- Escherichia coli (strain K12 / DH10B): serS (B1X833)
- Escherichia coli (strain K12 / MC4100 / BW2952): serS (C4ZQ19)
- Escherichia coli (strain K12): serS (P0A8L1)
- Escherichia coli (strain SE11): serS (B6I8W4)
- Escherichia coli (strain SMS-3-5 / SECEC): serS (B1LJX0)
- Escherichia coli (strain UTI89 / UPEC): serS (Q1RE21)
- Escherichia coli O127:H6 (strain E2348/69 / EPEC): serS (B7UMY4)
- Escherichia coli O139:H28 (strain E24377A / ETEC): serS (A7ZJW2)
- Escherichia coli O157:H7: serS (P0A8L3)
- Escherichia coli O157:H7 (strain EC4115 / EHEC): serS (B5YT28)
- Escherichia coli O17:K52:H18 (strain UMN026 / ExPEC): serS (B7NAP4)
- Escherichia coli O1:K1 / APEC: serS (A1A9D6)
- Escherichia coli O45:K1 (strain S88 / ExPEC): serS (B7MHK5)
- Escherichia coli O6:H1 (strain CFT073 / ATCC 700928 / UPEC): serS (P0A8L2)
- Escherichia coli O6:K15:H31 (strain 536 / UPEC): serS (Q0TJF7)
- Escherichia coli O7:K1 (strain IAI39 / ExPEC): serS (B7NM82)
- Escherichia coli O8 (strain IAI1): serS (B7M821)
- Escherichia coli O81 (strain ED1a): serS (B7MRV6)
- Escherichia coli O9:H4 (strain HS): serS (A7ZYJ7)
- Escherichia fergusonii (strain ATCC 35469 / DSM 13698 / CCUG 18766 / IAM 14443 / JCM 21226 / LMG 7866 / NBRC 102419 / NCTC 12128 / CDC 0568-73): serS (B7LN61)
- Exiguobacterium artemiae (strain DSM 17290 / CCUG 55495 / CIP 109462 / JCM 13490 / 255-15) (Exiguobacterium sibiricum): serS (B1YGC4)
- Exiguobacterium sp. (strain ATCC BAA-1283 / AT1b): serS (C4KZX8)
- Fervidobacterium nodosum (strain ATCC 35602 / DSM 5306 / Rt17-B1): serS (A7HN78)
- Finegoldia magna (strain ATCC 29328 / DSM 20472 / WAL 2508) (Peptostreptococcus magnus): serS (B0RZY8)
- Francisella philomiragia subsp. philomiragia (strain ATCC 25017 / CCUG 19701 / FSC 153 / O#319-036): serS (B0TYM9)
- Francisella tularensis subsp. holarctica (strain FTNF002-00 / FTA): serS (A7NDJ8)
- Francisella tularensis subsp. holarctica (strain LVS): serS (Q2A2B0)
- Francisella tularensis subsp. holarctica (strain OSU18): serS (Q0BKX7)
- Francisella tularensis subsp. mediasiatica (strain FSC147): serS (B2SDH2)
- Francisella tularensis subsp. novicida (strain ATCC 15482 / CCUG 33449 / U112): serS (A0Q5M5)
- Francisella tularensis subsp. tularensis (strain FSC 198): serS (Q14GR3)
- Francisella tularensis subsp. tularensis (strain SCHU S4 / Schu 4): serS (Q5NFB0)
- Francisella tularensis subsp. tularensis (strain WY96-3418): serS (A4IZ69)
- Fusobacterium nucleatum subsp. nucleatum (strain ATCC 25586 / DSM 15643 / BCRC 10681 / CIP 101130 / JCM 8532 / KCTC 2640 / LMG 13131 / VPI 4355): serS (Q8RH11)
- Gemmatimonas aurantiaca (strain DSM 14586 / JCM 11422 / NBRC 100505 / T-27): serS (C1A8M5)
- Geobacillus kaustophilus (strain HTA426): serS (Q5L3Y0)
- Geobacillus sp. (strain WCH70): serS (C5D340)
- Geobacillus thermodenitrificans (strain NG80-2): serS (A4IJ96)
- Geobacter metallireducens (strain ATCC 53774 / DSM 7210 / GS-15): serS (Q39PU1)
- Geobacter sp. (strain M21): serS (C6E7Z3)
- Geobacter sulfurreducens (strain ATCC 51573 / DSM 12127 / PCA): serS (Q74H55)
- Geotalea daltonii (strain DSM 22248 / JCM 15807 / FRC-32) (Geobacter daltonii): serS (B9M3Q9)
- Geotalea uraniireducens (strain Rf4) (Geobacter uraniireducens): serS (A5GD47)
- Gillisella ampelina (strain ATCC BAA-846 / DSM 112012 / S4) (Agrobacterium vitis): serS (B9JXD8)
- Glaesserella parasuis serovar 5 (strain SH0165) (Haemophilus parasuis): serS (B8F4Q5)
- Gloeobacter violaceus (strain ATCC 29082 / PCC 7421): serS (Q7NMP9)
- Gloeothece citriformis (strain PCC 7424) (Cyanothece sp. (strain PCC 7424)): serS (B7KCF5)
- Gluconacetobacter diazotrophicus (strain ATCC 49037 / DSM 5601 / CCUG 37298 / CIP 103539 / LMG 7603 / PAl5): serS (A9HLG2)
- Gluconobacter oxydans (strain 621H) (Gluconobacter suboxydans): serS (Q5FQ48)
- Granulibacter bethesdensis (strain ATCC BAA-1260 / CGDNIH1): serS (Q0BSQ2)
- Haemophilus ducreyi (strain 35000HP / ATCC 700724): serS (Q7VM65)
- Haemophilus influenzae (strain 86-028NP): serS (Q4QP70)
- Haemophilus influenzae (strain ATCC 51907 / DSM 11121 / KW20 / Rd): serS (P43833)
- Haemophilus influenzae (strain PittEE): serS (A5UB32)
- Haemophilus influenzae (strain PittGG): serS (A5UFR9)
- Hahella chejuensis (strain KCTC 2396): serS (Q2SJB8)
- Halalkalibacterium halodurans (strain ATCC BAA-125 / DSM 18197 / FERM 7344 / JCM 9153 / C-125) (Bacillus halodurans): serS (Q9KGN4)
- Haloarcula marismortui (strain ATCC 43049 / DSM 3752 / JCM 8966 / VKM B-1809) (Halobacterium marismortui): serS (P54221)
- Halobacterium salinarum (strain ATCC 29341 / DSM 671 / R1): serS (B0R6Z8)
- Halobacterium salinarum (strain ATCC 700922 / JCM 11081 / NRC-1) (Halobacterium halobium): serS (Q9HNJ8)
- Haloquadratum walsbyi (strain DSM 16790 / HBSQ001): serS (Q18FL9)
- Halorhodospira halophila (strain DSM 244 / SL1) (Ectothiorhodospira halophila (strain DSM 244 / SL1)): serS (A1WWU7)
- Halorubrum lacusprofundi (strain ATCC 49239 / DSM 5036 / JCM 8891 / ACAM 34): serS (B9LQZ7)
- Halothermothrix orenii (strain H 168 / OCM 544 / DSM 9562): serS (B8CZZ9)
- Hamiltonella defensa subsp. Acyrthosiphon pisum (strain 5AT): serS (C4K5T8)
- Helianthus annuus (Common sunflower): O81983
- Helicobacter acinonychis (strain Sheeba): serS (Q17V90)
- Helicobacter hepaticus (strain ATCC 51449 / 3B1): serS (Q7VG34)
- Helicobacter pylori (strain ATCC 700392 / 26695) (Campylobacter pylori): serS (P56458)
- Helicobacter pylori (strain DSM 105292 / G27): serS (B5Z999)
- Helicobacter pylori (strain HPAG1): serS (Q1CRC2)
- Helicobacter pylori (strain J99 / ATCC 700824) (Campylobacter pylori J99): serS (Q9ZJD9)
- Helicobacter pylori (strain P12): serS (B6JNX8)
- Helicobacter pylori (strain Shi470): serS (B2UVM6)
- Heliobacterium modesticaldum (strain ATCC 51547 / Ice1): serS (B0TAQ9)
- Herminiimonas arsenicoxydans: serS (A4G3W7)
- Herpetosiphon aurantiacus (strain ATCC 23779 / DSM 785 / 114-95): serS (A9AY92)
- Histophilus somni (strain 129Pt) (Haemophilus somnus): serS (Q0I471)
- Histophilus somni (strain 2336) (Haemophilus somnus): serS (B0UUT7)
- Homo sapiens (Human): SARS1 (P49591), SARS2 (Q9NP81)
- Hydrogenobaculum sp. (strain Y04AAS1): serS (B4U7F1)
- Hydrogenovibrio crunogenus (strain DSM 25203 / XCL-2) (Thiomicrospira crunogena): serS (Q31HK9)
- Hyperthermus butylicus (strain DSM 5456 / JCM 9403 / PLM1-5): serS (A2BM70)
- Hyphomonas neptunium (strain ATCC 15444): serS (Q0C0W2)
- Idiomarina loihiensis (strain ATCC BAA-735 / DSM 15497 / L2-TR): serS (Q5R0B0)
- Ignicoccus hospitalis (strain KIN4/I / DSM 18386 / JCM 14125): serS (A8AB67)
- Jannaschia sp. (strain CCS1): serS (Q28TH5)
- Janthinobacterium sp. (strain Marseille) (Minibacterium massiliensis): serS (A6SX50)
- Klebsiella pneumoniae subsp. pneumoniae (strain ATCC 700721 / MGH 78578): serS (A6T6Z0)
- Klebsiella variicola (strain 342) (Klebsiella pneumoniae): serS (B5XY99)
- Kocuria rhizophila (strain ATCC 9341 / DSM 348 / NBRC 103217 / DC2201): serS (B2GGG9)
- Korarchaeum cryptofilum (strain OPF8): serS (B1L5G0)
- Kosmotoga olearia (strain ATCC BAA-1733 / DSM 21960 / TBF 19.5.1): serS (C5CGC3)
- Lacticaseibacillus casei (strain BL23) (Lactobacillus casei): serS (B3W8V7)
- Lacticaseibacillus paracasei (strain ATCC 334 / BCRC 17002 / CCUG 31169 / CIP 107868 / KCTC 3260 / NRRL B-441) (Lactobacillus paracasei): serS (Q037M7)
- Lactiplantibacillus plantarum (strain ATCC BAA-793 / NCIMB 8826 / WCFS1) (Lactobacillus plantarum): serS1 (Q88Z60), serS2 (Q88XZ7)
- Lactobacillus acidophilus (strain ATCC 700396 / NCK56 / N2 / NCFM): serS (Q5FIN5)
- Lactobacillus delbrueckii subsp. bulgaricus (strain ATCC 11842 / DSM 20081 / BCRC 10696 / JCM 1002 / NBRC 13953 / NCIMB 11778 / NCTC 12712 / WDCM 00102 / Lb 14): serS (Q1G8N2)
- Lactobacillus delbrueckii subsp. bulgaricus (strain ATCC BAA-365 / Lb-18): serS (Q048F6)
- Lactobacillus gasseri (strain ATCC 33323 / DSM 20243 / BCRC 14619 / CIP 102991 / JCM 1131 / KCTC 3163 / NCIMB 11718 / NCTC 13722 / AM63): serS (Q041F5)
- Lactobacillus helveticus (strain DPC 4571): serS (A8YWU9)
- Lactobacillus johnsonii (strain CNCM I-12250 / La1 / NCC 533): serS (Q74HZ5)
- Lactococcus lactis subsp. cremoris (strain MG1363): serS (A2RJ76)
- Lactococcus lactis subsp. cremoris (strain SK11): serS (Q02XG6)
- Lactococcus lactis subsp. lactis (strain IL1403) (Streptococcus lactis): serS (Q9CEX2)
- Laribacter hongkongensis (strain HLHK9): serS (C1DBY7)
- Latilactobacillus sakei subsp. sakei (strain 23K) (Lactobacillus sakei subsp. sakei): serS (Q38UM4)
- Legionella pneumophila (strain Corby): serS (A5IH84)
- Legionella pneumophila (strain Lens): serS (Q5WZ31)
- Legionella pneumophila (strain Paris): serS (Q5X7N0)
- Legionella pneumophila subsp. pneumophila (strain Philadelphia 1 / ATCC 33152 / DSM 7513): serS (Q5ZY59)
- Leifsonia xyli subsp. xyli (strain CTCB07): serS (Q6AH61)
- Leptospira biflexa serovar Patoc (strain Patoc 1 / ATCC 23582 / Paris): serS (B0SRZ1)
- Leptospira biflexa serovar Patoc (strain Patoc 1 / Ames): serS (B0S8Z4)
- Leptospira borgpetersenii serovar Hardjo-bovis (strain JB197): serS (Q04WE1)
- Leptospira borgpetersenii serovar Hardjo-bovis (strain L550): serS (Q04XA4)
- Leptospira interrogans serogroup Icterohaemorrhagiae serovar Lai (strain 56601): serS (Q8EY78)
- Leptospira interrogans serogroup Icterohaemorrhagiae serovar copenhageni (strain Fiocruz L1-130): serS (Q72LS1)
- Leptothrix cholodnii (strain ATCC 51168 / LMG 8142 / SP-6) (Leptothrix discophora (strain SP-6)): serS (B1Y0I6)
- Leuconostoc citreum (strain KM20): serS (B1MW28)
- Leuconostoc mesenteroides subsp. mesenteroides (strain ATCC 8293 / DSM 20343 / BCRC 11652 / CCM 1803 / JCM 6124 / NCDO 523 / NBRC 100496 / NCIMB 8023 / NCTC 12954 / NRRL B-1118 / 37Y): serS (Q03ZQ9)
- Levilactobacillus brevis (strain ATCC 367 / BCRC 12310 / CIP 105137 / JCM 1170 / LMG 11437 / NCIMB 947 / NCTC 947) (Lactobacillus brevis): serS (Q03PU5)
- Ligilactobacillus salivarius (strain UCC118) (Lactobacillus salivarius): serS (Q1WVB3)
- Limosilactobacillus fermentum (strain NBRC 3956 / LMG 18251) (Lactobacillus fermentum): serS (B2GF13)
- Limosilactobacillus reuteri (strain DSM 20016) (Lactobacillus reuteri): serS (A5VHP5)
- Limosilactobacillus reuteri subsp. reuteri (strain JCM 1112) (Lactobacillus reuteri): serS (B2G575)
- Listeria innocua serovar 6a (strain ATCC BAA-680 / CLIP 11262): serS (Q926Z9)
- Listeria monocytogenes serotype 4a (strain HCC23): serS (B8DD73)
- Listeria monocytogenes serotype 4b (strain CLIP80459): serS (C1L082)
- Listeria monocytogenes serotype 4b (strain F2365): serS (Q71W17)
- Listeria monocytogenes serovar 1/2a (strain ATCC BAA-679 / EGD-e): serS (Q8Y3T4)
- Listeria welshimeri serovar 6b (strain ATCC 35897 / DSM 20650 / CCUG 15529 / CIP 8149 / NCTC 11857 / SLCC 5334 / V8): serS (A0AM81)
- Lysinibacillus sphaericus (strain C3-41): serS (B1HS47)
- Macaca fascicularis (Crab-eating macaque) (Cynomolgus monkey): SARS1 (Q4R4U9)
- Macrococcoides caseolyticum (strain JCSC5402) (Macrococcus caseolyticus): serS (B9E909)
- Magnetococcus marinus (strain ATCC BAA-1437 / JCM 17883 / MC-1): serS (A0L6J8)
- Malacoplasma penetrans (strain HF-2) (Mycoplasma penetrans): serS (Q8EW01)
- Mannheimia succiniciproducens (strain KCTC 0769BP / MBEL55E): serS (Q65SK3)
- Maricaulis maris (strain MCS10) (Caulobacter maris): serS (Q0AND9)
- Maridesulfovibrio salexigens (strain ATCC 14822 / DSM 2638 / NCIMB 8403 / VKM B-1763) (Desulfovibrio salexigens): serS (C6BS43)
- Marinobacter nauticus (strain ATCC 700491 / DSM 11845 / VT8) (Marinobacter aquaeolei): serS (A1U0W2)
- Marinomonas sp. (strain MWYL1): serS (A6W0C9)
- Mesoplasma florum (strain ATCC 33453 / NBRC 100688 / NCTC 11704 / L1) (Acholeplasma florum): serS (Q6F2A0)
- Mesorhizobium japonicum (strain LMG 29417 / CECT 9101 / MAFF 303099) (Mesorhizobium loti (strain MAFF 303099)): serS (Q98LC8)

This is EC 6.1.1.11, serine--tRNA ligase.
Other names: serine translase; SerRS; seryl-transfer ribonucleate synthetase; seryl-transfer ribonucleic acid synthetase; seryl-transfer RNA synthetase; seryl-tRNA synthetase
Class: Ligases (EC 6.-.-.-) > Forming carbon-oxygen bonds (EC 6.1.-.-) > Ligases forming aminoacyl-tRNA and related compounds (EC 6.1.1.-)
Comments:
- This enzyme also recognizes tRNA(Sec), the special tRNA for selenocysteine, and catalyzes the formation of L-seryl-tRNA(Sec), the substrate for EC 2.9.1.1. (part 1 of 2)
